# N-(3,5-Dichlorophenyl)succinimide
KEGG compound C10987
Also called: NDPS

Properties:
* Formula: C10H7Cl2NO2
* Exact mass: 242.9854
* Mol weight: 244.07

Cross-references:
* CAS: 24096-53-5
* PubChem: 13170
* ChEBI: 7087
* PDB-CCD: XZO[PDBj]
* J-GLOBAL: J20.295I
